Reaction class: N5x-N5y:*-C1a:C8y+C8y-C8y+C8y
KEGG reaction class RC03466 (atom-type changes at the reaction centre, the different atoms and the matched atoms)

## Substrate-product pairs
* 5-Methylphenazine-1-carboxylate / Phenazine-1-carboxylate

## Reactions
* S-Adenosyl-L-methionine + Phenazine-1-carboxylate + H+ <=> S-Adenosyl-L-homocysteine + 5-Methylphenazine-1-carboxylate (R11533)

## Pathways
* Phenazine biosynthesis (rn00405)
* Metabolic pathways (rn01100)
* Biosynthesis of secondary metabolites (rn01110)

## Orthologs
* phenazine-1-carboxylate N-methyltransferase [EC:2.1.1.327] (K21103)
